Organism: Saccharomyces cerevisiae S288C
Source: CYC2008 curated catalogue

Subunits:
- CDC33
- TIF1
- TIF4631

Method: Affinity Capture-Western
References: PMID 8336723

Complex: eIF4F